Pathway: chorismate biosynthesis
Organism: Halalkalibacterium halodurans (strain ATCC BAA-125 / DSM 18197 / FERM 7344 / JCM 9153 / C-125) (Bacillus halodurans)

Class: Metabolic intermediate biosynthesis

Sub-pathway: chorismate from D-erythrose 4-phosphate and phosphoenolpyruvate
Step 2 of 7: 3-dehydroquinate synthase, gene aroB (BH1657), UniProt Q9KCB6, EC 4.2.3.4
  7-phospho-2-dehydro-3-deoxy-D-arabino-heptonate = 3-dehydroquinate + phosphate [RHEA:21968]
  Cofactors: NAD(+), Co(2+), Zn(2+)
  Location: Cytoplasm
  Evidence for the pathway: by sequence model
Step 3 of 7: 3-dehydroquinate dehydratase, gene aroQ (BH2801), UniProt Q9K949, EC 4.2.1.10
  3-dehydroquinate = 3-dehydroshikimate + H2O [RHEA:21096]
  Function: Catalyzes a trans-dehydration via an enolate intermediate.
  Evidence for the pathway: by sequence model
Step 4 of 7: Shikimate dehydrogenase (NADP(+)), gene aroE (BH1324), UniProt Q9KD93, EC 1.1.1.25
  shikimate + NADP(+) = 3-dehydroshikimate + NADPH + H(+) [RHEA:17737]
  Function: Involved in the biosynthesis of the chorismate, which leads to the biosynthesis of aromatic amino acids. Catalyzes the reversible NADPH linked reduction of 3-dehydroshikimate (DHSA) to yield shikimate (SA).
  Evidence for the pathway: by sequence model
Step 5 of 7: Shikimate kinase, gene aroK (BH0500), UniProt Q9KFH9, EC 2.7.1.71
  shikimate + ATP = 3-phosphoshikimate + ADP + H(+) [RHEA:13121]
  Cofactors: Mg(2+)
  Location: Cytoplasm
  Evidence for the pathway: by sequence model
Step 6 of 7: 3-phosphoshikimate 1-carboxyvinyltransferase 1, gene aroA1 (BH1667), UniProt Q9KCA6, EC 2.5.1.19
  3-phosphoshikimate + phosphoenolpyruvate => 5-O-(1-carboxyvinyl)-3-phosphoshikimate + phosphate [RHEA:21256]
  Location: Cytoplasm
  Function: Catalyzes the transfer of the enolpyruvyl moiety of phosphoenolpyruvate (PEP) to the 5-hydroxyl of shikimate-3-phosphate (S3P) to produce enolpyruvyl shikimate-3-phosphate and inorganic phosphate.
  Evidence for the pathway: by sequence model
Step 6 of 7: 3-phosphoshikimate 1-carboxyvinyltransferase 2, gene aroA2 (BH2713), UniProt Q9K9D5, EC 2.5.1.19
  3-phosphoshikimate + phosphoenolpyruvate => 5-O-(1-carboxyvinyl)-3-phosphoshikimate + phosphate [RHEA:21256]
  Location: Cytoplasm
  Evidence for the pathway: by sequence model
Step 7 of 7: Chorismate synthase, gene aroC (BH1656), UniProt Q9KCB7, EC 4.2.3.5
  5-O-(1-carboxyvinyl)-3-phosphoshikimate = chorismate + phosphate [RHEA:21020]
  Cofactors: FMNH2
  Function: Catalyzes the anti-1,4-elimination of the C-3 phosphate and the C-6 proR hydrogen from 5-enolpyruvylshikimate-3-phosphate (EPSP) to yield chorismate, which is the branch point compound that serves as the starting substrate for the three terminal pathways of aromatic amino acid biosynthesis. This reaction introduces a second double bond into the aromatic ring system.
  Evidence for the pathway: by sequence model
